# conserved hypothetical protein (PA3764); also called yfhD

Organism: Pseudomonas aeruginosa PAO1
Location: Cytoplasmic
General function: transport, peptidoglycan metabolic process
Specific function: transporter activity, carbon-oxygen lyase activity, acting on polysaccharides, lytic transglycosylase activity